Text mining of the figure suggests these Homo sapiens genes: MYD88, IFIT1, TBK1, IRF3, IRF7, MAVS, NUP93
Text mining of the figure suggests these Mus musculus genes: Myd88, Ifit1, Tbk1, Irf3, Irf7, Mavs, tm, Nup93, Ifna

Caption: The multiple host factors in the antiviral signaling cascade are targeted by coronavirus proteins. Innate antiviral sensors can recognize coronavirus invasion by sensing cytosolic or endosomal viral RNA. As discussed, activation of virus sensors triggers an antiviral signaling cascade to elicit the production of type I or type III IFN as well as proinflammatory cytokines. On the other hand, coronaviruses have evolved multiple strategies to avoid host recognition by impeding the function of antiviral proteins using various viral proteins.
Paper: Innate immune sensing of coronavirus and viral evasion strategies. Yusuke Kasuga, et al. Exp Mol Med. 2021 May;53(5):723-736. PMC8099713, F2
Pathway figure: Host innate immune sensing pathway targeted by coronavirus
